An enzyme

## Reaction
- ent-copalyl diphosphate = ent-atiserene + diphosphate

## Reactions in KEGG
- ent-Copalyl diphosphate <=> ent-Atiserene + Diphosphate (R11850)

## Substrates
- ent-copalyl diphosphate

## Products
- ent-atiserene; diphosphate

This enzyme is ent-atiserene synthase.
EC 4.2.3.185
Class: Lyases > Carbon-oxygen lyases > Acting on phosphates
Systematic name: ent-copalyl-diphosphate diphosphate-lyase (cyclizing, ent-atiserine-forming)
Also called: IrKSL4; AcKSL1; ApKSL1; AtKSL1; AsKSL1

## Comment
- Isolated from the plant Isodon rubescens and several species of Aconitum as well as species of Streptomyces.

## History
- EC 4.2.3.185 created 2017

## References
- Smanski MJ et al. Dedicated ent-kaurene and ent-atiserene synthases for platensimycin and platencin biosynthesis. Proc Natl Acad Sci U S A 108:13498-503 (2011) PMID:21825154
- Jin B et al. Functional Diversification of Kaurene Synthase-Like Genes in Isodon rubescens. Plant Physiol 174:943-955 (2017) PMID:28381502
- Tian M et al. Functional diversity of diterpene synthases in Aconitum plants. Plant Physiol Biochem 202:107968 (2023) PMID:37619270
